DCTD (dCMP deaminase)
Signalling relations curated in SPIKE. Organism: Homo sapiens.

- Interacts with: NIF3L1 (IP) [PMID 16189514, 16713569]; DCTD (Y2H) [PMID 16189514]; DCTD (Y2H) [PMID 16189514]; CEP76 (Y2H) [PMID 16189514, 17145710]; LNX1 (IP) [PMID 16189514, 16713569]; NUDT18 (Y2H) [PMID 16189514, 17145710]